CYP2C19 (Homo sapiens): relations recorded in Recon X
Pathway Commons derived these pairs by rule from the database's reactions. Any PMIDs belong to those reactions, and may not test the pair.

CYP2C19 catalyses a step that follows the step catalysed by ASMT [PMID 8397829, 15616152, 20688166].
CYP2C19 controls consumption of (+)-alpha-pinene [PMID 11950794, 11996015]; limonene [PMID 11950794, 11996015]; melatonin [PMID 15616152]; omeprazole [PMID 3442670, 8647857, 15579107].
CYP2C19 controls production of (-)-trans-carveol [PMID 11950794, 11996015]; 6-hydroxymelatonin [PMID 15616152]; alpha-pinene oxide [PMID 11950794, 11996015]; perillyl alcohol [PMID 11950794, 11996015].